# RNF144A (ring finger protein 144A)

Organism: Homo sapiens
Source: UbiBrowser, known E3 ligase substrates

E3 family: RING

Substrates (4):
- EGFR (epidermal growth factor receptor): RNF144A promotes EGFR ubiquitination, maintains EGFR protein, and prolongs EGF/EGFR signaling during EGF stimulation; PMID 30171075
- HSPA2 (heat shock protein family A (Hsp70) member 2): Collectively, these findings reveal a previously unappreciated role for RNF144A in suppression of breast cancer growth and metastasis, and identify RNF144A as the first, to our knowledge, E3 ubiquitin ligase for HSPA2 in human cancer.; PMID 31406303
- PRKDC (protein kinase, DNA-activated, catalytic subunit): PMID 24979766
- STING1 (stimulator of interferon response cGAMP interactor 1): Here, we demonstrate that the RING-in-between RING (RBR) E3 ubiquitin ligase family member RING-finger protein (RNF) 144A interacts with STING and promotes its K6-linked ubiquitination at K236, thereby enhancing STING translocation from the ER to the Golgi and downstream signaling pathways.; PMID 37955227
